Pathway figure: Fatty acid remodeling of membrane phospholipid (compartment A)
Paper: Phospholipid Remodeling and Eicosanoid Signaling in Colon Cancer Cells. Siddhartha Das, et al. Indian J Biochem Biophys. ;51(6):512-519. PMC4460191, F1

Caption: Fatty acid remodeling of membrane phospholipid (compartment A). The existing fatty acids at the SN2 position of a phospholipid is hydrolyzed by PLA2, generating a lysophospholipid molecule. Lysophospholipid serves as an acceptor of a new PUFA (usually arachidonic acid) to synthesize remodeled arachidonoyl-phospholipid catalyzed by acyl-CoA transferase enzymes. In the next step, arachidonoyl-phospholipid undergoes deacylation reaction (by PLA2) releasing free arachidonic acid. Free arachidonic acid acts as a substrate of COX and LOX enzymes of eicosanoid pathway (compartment B) and synthesizes PGs, TXA2, LTs and HETE/HPETE molecules. Compartment B: (1) arachidonic acid can be utilized by cytochrome P450 enzymes to synthesize HETEs, HPETEs and epoxyeicosatrienoic acids (EETs). (2) COX-1/COX-2 enzymes converts arachidonic acid to PGH2 and then to other PGs facilitated by 12-LOX and 15-LOX as shown in step 4; (3) 5-LOX converts arachidonic acid to various LTs. (5) 15-, 12- and 8-HPETEs are synthesized from arachidonic acid by the help of 12- and 15-LOX enzymes. PLA2, phospholipase A2; PUFA, polyunsaturated fatty acid; PG, prostaglandin; TXA2, thromboxane A2, LT, leukotriene; HETE, hydroxyeicosatetraenoic acids; HPETE, hydroperoxyeicosatetraenoic acids; COX, cycooxygenase; LOX, lipooxygenase.
